Text mining of the figure suggests these Homo sapiens genes: IFNR, TRAF2, FADD, TRADD, GSDMD, NLRP3
Text mining of the figure suggests these Mus musculus genes: ras, Traf2, Fadd, Tradd, H20, Gsdmd, Nlrp3

Caption: Cytokine signaling pathway activated by IL-6, TNF-α, IFN-γ, IL-1, and the inflammasome. (a) IL-6 mainly mediates signal transduction through Ras-Raf-ERK-MAPK, NF-κB, JAK/STAT3, and PI3K-Akt-mTOR. (b) IFN-γ activates the downstream pathway through JAK/STAT1 and NF-κB to generate a cascade amplification effect. (c) TNF-α promotes inflammatory response diffusion through NF-κB activation (activated by the sequential recruitment of TRAF2, RIP, TAK1, and IKK) and induces apoptosis by activation of AP-1 and caspase-3. After recruitment of TRAF2 and RIP, AP-1 can be activated through three pathways, in which the following key molecules are involved: ① MEKK and JNK, ② P38a, and ③ ERK and MAPK. Caspase-3 levels can be elevated by sequential recruitment of TRADD, FADD, and caspase-8 or via TRADD, ROS, and caspase-9. (d) IL-1 decomposes into IL-1α and IL-1β under inflammasome activation, and then, IL-1β is released through Gasdermin D (GSDMD) lysate pore and induces cell swelling and apoptosis. The first and second signals are necessary for activation of the inflammasome. JAK: Janus kinase; STAT: the signal transducer and activator of transcription; Ras: a GTPase; Raf: Raf kinase; ERK: extracellular signal-regulated kinase; MAPK: mitogen-activated protein kinase; MEK: MAPK/ERK kinase; SHP2: Src homology 2-containing protein tyrosine phosphatase 2; PI3K: phosphatidylinositol 3 kinase; AKT: protein kinase B (PKB); mTORC1: mammalian target of rapamycin complex 1; TRAF2: TNFR-associated factor 2; RIP: receptor-interacting protein; TAK1: TGF-β-activated kinase 1; TGF-β: transforming growth factor-β; IKK: inhibitor of κB kinase; MEKK: MAP/ERK kinase kinase; JNK: c-Jun N-terminal kinase; p38a: p38 mitogen-activated protein kinase; AP-1: activator protein-1; TRADD: TNFR-associated death domain; FADD: Fas-associated protein with death domain; NLRP3: NOD-like receptor (NLR) protein 3; ASC: adaptor protein apoptosis-associated speck-like protein containing a caspase-recruitment domain; caspase: cysteinyl aspartate specific proteinase.
Paper: Potential Pathophysiological Mechanisms Underlying Multiple Organ Dysfunction in Cytokine Release Syndrome. Peixian Chen, et al. Mediators Inflamm. 2022;2022:7137900. PMC9007670, F2
Pathway figure: Pathophysiological Mechanisms Underlying Multiple Organ Dysfunction in Cytokine Release Syndrome
